Slc5a4b (MGI:MGI:1890478)
Organism: Mus musculus
Type: Gene Ontology causal activity model

Annotated activities:
- Slc5a4b has carbohydrate:monoatomic cation symporter activity [direct assay: PMID 21187287]
- Slc5a4b acts causally upstream of or within D-glucose transmembrane transport [direct assay: PMID 20392930]
- Slc5a4b acts causally upstream of or within carbohydrate transport [direct assay: PMID 22301059]
- Slc5a4b acts causally upstream of or within sodium ion transport [direct assay: PMID 22301059]
Other statements:
- Slc5a4b (located in membrane) [curator inference: PMID 22301059]